Pentose phosphate pathway in Kluyveromyces marxianus
Subsystem of Kluyveromyces_marxianus-GEM, a genome-scale metabolic model of Kluyveromyces marxianus. It holds 14 reactions and 16 genes.

1. 6-Phospho-D-glucono-1,5-lactone lactonohydrolase (r_0056), EC 3.1.1.31
   6-O-phosphono-D-glucono-1,5-lactone + H2O → 6-phospho-D-gluconate + H+  (mitochondrion)
   Genes: SOL1 or SOL3

2. ATP:D-ribose 5-phosphotransferase (r_0058), EC 2.7.1.15
   ATP + D-ribose ⇌ ADP + D-ribose 5-phosphate + H+  (cytoplasm)
   Genes: RBK1

3. ATP:D-ribose-5-phosphate diphosphotransferase (r_0057), EC 2.7.6.1
   ATP + D-ribose 5-phosphate → AMP + H+ + PRPP  (cytoplasm)
   Genes: PRS1 or PRS3 or PRS4 or PRS5

4. D-ribose-5-phosphate aldose-ketose-isomerase (r_0059), EC 5.3.1.6
   D-ribose 5-phosphate ⇌ D-ribulose 5-phosphate  (cytoplasm)
   Genes: RKI1

5. D-Ribulose-5-phosphate 3-epimerase (r_0062), EC 5.1.3.1
   D-ribulose 5-phosphate ⇌ D-xylulose 5-phosphate  (cytoplasm)
   Genes: RPE1

6. Sedoheptulose-7-phosphate:D-glyceraldehyde-3-phosphate glycolaldehyde transferase (r_0063), EC 2.2.1.1
   D-glyceraldehyde 3-phosphate + sedoheptulose 7-phosphate ⇌ D-ribose 5-phosphate + D-xylulose 5-phosphate  (cytoplasm)
   Genes: TKL1

7. beta-D-Fructose 6-phosphate:D-glyceraldehyde-3-phosphate glycolaldehyde transferase (r_0066), EC 2.2.1.1
   beta-D-fructose 6-phosphate + D-glyceraldehyde 3-phosphate ⇌ D-erythrose 4-phosphate + D-xylulose 5-phosphate  (cytoplasm)
   Genes: TKL1

8. sedoheptulose-7-phosphate:D-glyceraldehyde-3-phosphate glyceronetransferase (r_0065), EC 2.2.1.2
   D-glyceraldehyde 3-phosphate + sedoheptulose 7-phosphate ⇌ beta-D-fructose 6-phosphate + D-erythrose 4-phosphate  (cytoplasm)
   Genes: TAL1

9. D-Ribose 1,5-phosphomutase (r_0060), EC 5.4.2.2, 5.4.2.7
   alpha-D-ribose 1-phosphate ⇌ D-ribose 5-phosphate  (cytoplasm)
   Genes: PGM2 or PGM3

10. ATP:D-Gluconate 6-phosphotransferase (r_0064), EC 2.7.1.12
   ATP + D-gluconic acid → 6-phospho-D-gluconate + ADP + H+  (cytoplasm)
   Genes: KLMA_60382

11. 6-phospho-D-gluconate:NADP+ 2-oxidoreductase (decarboxylating) (r_0061), EC 1.1.1.44
   6-phospho-D-gluconate + NADP(+) → CO2 + D-ribulose 5-phosphate + NADPH  (cytoplasm)
   Genes: GND1

12. beta-D-Glucose-6-phosphate:NADP+ 1-oxoreductase (r_0068), EC 1.1.1.49
   beta-D-glucose 6-phosphate + NADP(+) → 6-O-phosphono-D-glucono-1,5-lactone + H+ + NADPH  (cytoplasm)
   Genes: ZWF1

13. 6-Phospho-D-glucono-1,5-lactone lactonohydrolase (r_0067), EC 3.1.1.31
   6-O-phosphono-D-glucono-1,5-lactone + H2O → 6-phospho-D-gluconate + H+  (cytoplasm)
   Genes: SOL1 or SOL3

14. 2-deoxy-D-ribose 5-phosphate[c]+ADP[c]=>2-deoxy-D-ribose[c]+ATP[c] (r_0069), EC 2.7.1.15
   2-deoxy-D-ribose 5-phosphate + ADP + H+ → 2-deoxy-D-ribose + ATP  (cytoplasm)
   Genes: RBK1

Genes: SOL1, SOL3, PRS1, PRS3, PRS4, PRS5, RBK1, RKI1, PGM2, PGM3, GND1, RPE1, TKL1, KLMA_60382, TAL1, ZWF1